Pathway figure: Luteolin on Human Breast Cancer Using Gene Expression Array: Inferring Novel Genes
Paper: Effects of Luteolin on Human Breast Cancer Using Gene Expression Array: Inferring Novel Genes. Shih-Ho Wang, et al. Curr Issues Mol Biol. 2022 May;44(5):2107-2121. PMC9164068, F6
Text mining of the figure suggests these Homo sapiens genes: CCNB1, AKT2, DLST, PPP1R3E, NDUFV3, RAB15, SORCS2, HLA-DRB4, CLCN4, HLA-DRB1, RHOV, LEPROT, FIG4, HLA-DOA, PCSK9, LCN6, GPNMB, HLA-DRB5, ZNF207, TNXB, CCDC80, VEGFA, HLA-DRA, HLA-DPB1, PTPRF, OXTR, NLGN1, APP, TLR2, CCN1, TGFB2, PPP3R1, CEMIP, SOST, THBS4, LPA, FGF1, CFH, THBS1

Caption: Pathway network of the proteins differentially expressed in response to luteolin treatment.
